Reaction: NADH (MNXM10) + ubiquinone-9 (MNXM1363635) = ubiquinol-6 (MNXM5319) + NAD(+) (MNXM8)
Not balanced or not checked.
Compounds:
- NADH (MNXM10; chebi:57945), C21H27N7O14P2, charge -2, SMILES NC(=O)C1=CN([C@@H]2O[C@H](COP(=O)([O-])OP(=O)([O-])OC[C@H]3O[C@@H](N4C=NC5=C4N=CN=C5N)[C@H](O)[C@@H]3O)[C@@H](O)[C@H]2O)C=CC1
- ubiquinone-9 (MNXM1363635; chebi:18160), C54H82O4, charge 0, SMILES COC1=C(OC)C(=O)C(C/C=C(\C)CC/C=C(\C)CC/C=C(\C)CC/C=C(\C)CC/C=C(\C)CC/C=C(\C)CC/C=C(\C)CC/C=C(\C)CCC=C(C)C)=C(C)C1=O
- ubiquinol-6 (MNXM5319; chebi:52970), C39H60O4, charge 0, SMILES COC1=C(O)C(C)=C(C/C=C(\C)CC/C=C(\C)CC/C=C(\C)CC/C=C(\C)CC/C=C(\C)CCC=C(C)C)C(O)=C1OC
- NAD(+) (MNXM8; chebi:57540), C21H26N7O14P2, charge -1, SMILES NC(=O)C1=CC=C[N+]([C@@H]2O[C@H](COP(=O)([O-])OP(=O)([O-])OC[C@H]3O[C@@H](N4C=NC5=C4N=CN=C5N)[C@H](O)[C@@H]3O)[C@@H](O)[C@H]2O)=C1

The same reaction in each source database:
- ModelSEED: NADH + Ubiquinone-9 = NAD + Ubiquinol-6

Names: Acyl carrier protein, mitochondrial; ACP1; Acyl carrier protein

Source identifiers: ModelSEED rxn12853
MetaNetX MNXR142495
